NRG2 regulon
Saccharomyces cerevisiae S288c, YEASTRACT+

Systematic name: YBR066C
Product: Nrg2p
Targets: 217 genes: 110 with DNA binding evidence, 115 with expression evidence, 8 with both
Sign: positive means that the factor raises the gene's expression

ChIP (direct evidence; Tam 2020, PMID 32385261). Strain SK1. Condition: Cells grown until pre-sporulation stage and were shifted to SPO medium+ glucose. Genes bound (1):
IME1

ChIP (direct evidence; Tam 2020, PMID 32385261). Strain SK1. Condition: Cells grown until pre-sporulation stage and were shifted to YPD medium. Genes bound (1):
IME1

ChIP (direct evidence; Tam 2020, PMID 32385261). Strain SK1. Condition: Exponential cells; nutrient rich conditions. Genes bound (1):
IME1

ChIP (direct evidence; Tam 2020, PMID 32385261). Strain SK1. Condition: Shift from rich medium to pre-sporulation medium (SPO), 0 hours timepoint. Genes bound (1):
IME1

ChIP-exo (direct evidence; Rossi 2021, PMID 33692541). Strain BY4741. Condition: YPD medium, 25.C. Genes bound (109):
ADY2, ADP1, SOR2, HXT15, PRR2, RAM1, NUR1, GAL3, SNQ2, ENA2, ENA1, NRG1, RAD55, SED1, YAP6, SWM1, PDR15, HLR1, FIT1, STL1, UTR2, TIR1, RAD51, SHC1, LSM5,
YER158C, MDJ1, YFL015C, HSP12, SAP4, SHE10, PDR1, ERG4, YGR067C, ART5, TPO2, SKN1, SMI1, WSC4, ERC1, LAM4, IMA3, RPI1, SGA1, RGI2, VHR1, HIS6, FAF1, GAT4, HXT9,
ELO1, CDC6, PRM10, IME2, HXT16, SOR1, CWP1, YKR041W, UTH1, TPO1, ISA1, YLR012C, SPT8, CCW12, HOG1, SLS1, RRN5, ECM22, CTS1, YLR287C, ECM38, EXG1, ACO1, HXT2, SOK2,
AAC1, YMR103C, GID8, MDG1, APC1, HXT17, MAN2, HXT11, YOL085C, PHM7, CIN5, YOR029W, HMS1, RAS1, RGS2, ATG40, PDR5, ENV9, SRL1, CIN1, FRE3, GUP2, PDR12, YPR196W, YBL044W,
ECM13, YBL029C-A, ICS3, YLR285C-A, YOR032W-A, COA2, YJL077W-B, YLR412C-A, YJL077W-A

lacZ - wt vs TF mutant (indirect evidence; Vyas 2001, PMID 11404322). Strain MCY3912 (MATa ade2 his3 leu2 lys2 trp1 ura3). Condition: Cells grown in SC medium containing 2% glucose. Genes negatively regulated (1):
DOG2

lacZ - wt vs TF mutant (indirect evidence; Vyas 2001, PMID 11404322). Strain MCY3912 (MATa ade2 his3 leu2 lys2 trp1 ura3). Condition: Glucose-derepression; cells grown to mid-log phase in SC-Ura + 2% glucose and then shifted to SC-Ura + 0.05% glucose for 3 h. Genes negatively regulated (1):
DOG2

Invertase - wt vs TF overexpression (indirect evidence; Vyas 2001, PMID 11404322). Strain MCY3912 (MATa ade2 his3 leu2 lys2 trp1 ura3). Condition: Glucose-repression; cells grown in SC medium containing 5% glucose. Genes negatively regulated (1):
SUC2

 (Kuchin 2002, PMID 12024013). Strain S288c. Genes regulated, sign not stated (1):
SUC2

Northern blot - wt vs TF mutant (indirect evidence; Kuchin 2002, PMID 12024013). Strain S288c. Condition: Yeast strains were grown to mid-log phase in YEP-2% glucose. Genes negatively regulated (1):
FLO11

lacZ - wt vs TF mutant (indirect evidence; van Dyk 2005, PMID 15466424). Strain S288c. Condition: SCD medium. Genes negatively regulated (1):
FLO11

lacZ - wt vs TF mutant (indirect evidence; Platara 2006, PMID 17023428). Strain DBY746. Condition: Cells grown in YPD until A660 of 0.5 to 0.7, alkaline stress was provoked by resuspending cells in YPD containing 50 nM TAPS adjusted to pH 8.0 by adding KOH. Genes negatively regulated (1):
ENA1

lacZ - wt vs TF mutant (indirect evidence; Platara 2006, PMID 17023428). Strain DBY746. Condition: Cells grown in YPD until A660 of 0.5 to 0.7, resuspended in YPD medium adjusted to pH 6.3. Genes negatively regulated (1):
ENA1

Enzyme activity - wt vs TF mutant (indirect evidence; Kupchak 2007, PMID 17553578). Strain S288c. Condition: cell overexpressing Izh2 and grown in low iron medium. Genes negatively regulated (1):
FET3

lacZ - wt vs TF mutant (indirect evidence; Kupchak 2008, PMID 18625204). Strain BY4742. Condition: Low Zinc Medium (LZM). Genes negatively regulated (2):
ZRT1, FET3

lacZ - wt vs TF mutant (indirect evidence; Andermann 2008, PMID 18625209). Strain S288c. Condition: CSM medium. Genes negatively regulated (1):
ZRT1

lacZ - wt vs TF overexpression (indirect evidence; Dakubo 2008, PMID 18625210). Strain S288c. Condition: CSM medium w/o Zn2+. Genes negatively regulated (1):
ZRT1

lacZ - wt vs TF mutant (indirect evidence; Serra-Cardona 2014, PMID 25266663). Strain S288c. Condition: Cells were transformed with the pPHO89-LacZ reporter and exposed to pH 8.0. Genes negatively regulated (1):
PHO89

Microarray analysis - wt vs TF mutant (indirect evidence; Vyas 2005, PMID 16278455). Strain S288C. Condition: YPD 30.C. Genes negatively regulated (108):
AGP2, RTC2, FUS1, LRG1, INH1, ATP16, MIX14, RSM10, FMP16, MRPL7, MTH1, ATP5, HXT6, ATP17, MFA1, CYC7, RIP1, GLC3, PET117, SHC1, ADK2, RPL22B, MIC19, GSY1, HXK1,
MTC3, COX4, AGA2, MCO32, CTT1, CLB1, RPL8A, WSC4, RRM3, YHR033W, COX6, LAM4, RPI1, SDP1, COX5B, XBP1, SGA1, FMC1, AIM19, PDR11, YIL001W, DAL3, PEX2, ELO1, ASG7,
COX16, CYC1, ATP2, RSF2, PGU1, MCR1, PTR2, NFG1, CTR3, PHO84, NDI1, RPM2, ATP18, CYB2, AIM34, IMP2, PGM2, NDE1, AIM36, MRPS17, YMR194C-A, MLO1, COX7, MRPL33, MRPS18,
PRM1, GOR1, NNR1, MDG1, COX5A, FRE4, ZPS1, SDH5, NGL1, RSB1, CRC1, IDH2, PNS1, GSP2, TUF1, PYK2, PUT4, ALD4, ATP15, RTC6, CUP9, ODC1, YPL113C, ATP4, LSP1,
ATP20, NCE102, QCR2, GAL7, TIP1, TAT1, PRY1, PRY3
